MNXR122833: reaction in the MetaNetX namespace

Reaction: GDP + H(+) + an XLFG xylogulcan = GDP-beta-L-fucose + an XLLG xylogulcan
Mass and charge balanced.
Compounds:
- GDP (MNXM1103285; chebi:58189), C10H12N5O11P2, charge -3, SMILES NC1=NC2=C(N=CN2[C@@H]2O[C@H](COP(=O)([O-])OP(=O)([O-])[O-])[C@@H](O)[C@H]2O)C(=O)N1
- H(+) (MNXM1; mnx:PROTON), H, charge 1, SMILES [H+]
- an XLFG xylogulcan (MNXM732718; metacycM:XLFG-Xyloglucans), C55H90O47*2, charge 0, SMILES [*]O[C@@H]1O[C@H](CO)[C@@H](O[C@@H]2O[C@H](CO[C@H]3OC[C@@H](O)[C@H](O)[C@H]3O[C@@H]3O[C@H](O)[C@H](O)[C@H](O)[C@H]3O[C@@H]3O[C@H](C)[C@H](O)[C@H](O)[C@H]3O)[C@@H](O[C@@H]3O[C@H](CO[C@H]4OC[C@@H](O)[C@H](O)[C@H]4O[C@@H]4O[C@H](O)[C@H](O)[C@H](O)[C@H]4O)[C@@H](O[C@@H]4O[C@H](CO[C@H]5OC[C@@H](O)[C@H](O)[C@H]5O)[C@@H](O[*])[C@H](O)[C@H]4O)[C@H](O)[C@H]3O)[C@H](O)[C@H]2O)[C@H](O)[C@H]1O
- GDP-beta-L-fucose (MNXM1364176; chebi:57273), C16H23N5O15P2, charge -2, SMILES C[C@@H]1O[C@H](OP(=O)([O-])OP(=O)([O-])OC[C@H]2O[C@@H](N3C=NC4=C3N=C(N)NC4=O)[C@H](O)[C@@H]2O)[C@@H](O)[C@H](O)[C@@H]1O
- an XLLG xylogulcan (MNXM741472; metacycM:Xyloglucans-Galactose-23), C49H80O43*2, charge 0, SMILES [*]O[C@@H]1O[C@H](CO)[C@@H](O[C@@H]2O[C@H](CO[C@H]3OC[C@@H](O)[C@H](O)[C@H]3O[C@@H]3O[C@H](O)[C@H](O)[C@H](O)[C@H]3O)[C@@H](O[C@@H]3O[C@H](CO[C@H]4OC[C@@H](O)[C@H](O)[C@H]4O[C@@H]4O[C@H](O)[C@H](O)[C@H](O)[C@H]4O)[C@@H](O[C@@H]4O[C@H](CO[C@H]5OC[C@@H](O)[C@H](O)[C@H]5O)[C@@H](O[*])[C@H](O)[C@H]4O)[C@H](O)[C@H]3O)[C@H](O)[C@H]2O)[C@H](O)[C@H]1O
EC numbers: 2.4.1

The same reaction in each source database:
- MetaCyc RXN-9463: GDP-beta-L-fucose + an XLLG xylogulcan => an XLFG xylogulcan + GDP + H+
